MNXR153078: reaction in the MetaNetX namespace

Reaction: UDP + nLc8Cer = UDP-D-galactose + nLc7Cer
Not balanced or not checked.
Compounds:
- UDP (MNXM1102130; keggG:G10619)
- nLc8Cer (MNXM730991; keggG:G00069)
- UDP-D-galactose (MNXM741191; keggG:G10609)
- nLc7Cer (MNXM9255; keggG:G00068)
EC numbers: 2.4.1.-

The same reaction in each source database:
- KEGG R06097: UDP-D-galactose + nLc7Cer <=> UDP + nLc8Cer
